sarcosine oxidase (EC 1.5.3.1): catalytic mechanism

Monomeric sarcosine oxidase (MSOX) catalyses the oxidative demethylation of sarcosine (N-methylglycine) to form glycine and formaldehyde. Sarcosine is a common soil metabolite that can act as the sole source of carbon and energy for many microorganisms capable of expressing sarcosine oxidase. MSOX is part of a family of enzymes which contain flavin (FAD covalently attached to the protein via Cys315) and catalyse the oxidation of various secondary and tertiary amino acids. Despite the vast amount of research that has been done on these enzymes, the exact mechanism remains elusive. There are three proposals: polar, hydride and single electron transfer. To date, there is little evidence to suggest one over the other. The mechanism by which Cys315 becomes attached to FAD involves His45 and Arg49 [PMID:10368302] and is thought to be autocatalytic. The formation of the covalent FAD adduct is not shown in this entry.
Reference protein: Monomeric sarcosine oxidase, soxA (P40859) of Bacillus sp. (strain B-0618)
Reaction: dioxygen (CHEBI:15379) + water (CHEBI:15377) + sarcosine zwitterion (CHEBI:57433) => hydrogen peroxide (CHEBI:16240) + formaldehyde (CHEBI:16842) + glycine zwitterion (CHEBI:57305)

Catalytic residues:
- Lys266 (Lys265 in PDB 2gb0 chain B, CATH 3.30.9.10): hydrogen bond donor, proton acceptor, proton donor, proton relay
- His270 (His269 in PDB 2gb0 chain B, CATH 3.30.9.10): hydrogen bond acceptor, hydrogen bond donor, proton acceptor, proton donor
- Thr49 (Thr48 in PDB 2gb0 chain B, CATH 3.50.50.60): hydrogen bond acceptor, hydrogen bond donor, proton acceptor, proton donor, proton relay
- Lys349 (Lys348 in PDB 2gb0 chain B, CATH 3.50.50.60): electrostatic stabiliser, hydrogen bond donor
- Cys316 (Cys315 in PDB 2gb0 chain B, CATH 3.30.9.10): activator, alter redox potential, covalently attached
- Arg50 (Arg49 in PDB 2gb0 chain B, CATH 3.50.50.60): electrostatic stabiliser, modifies pKa
- His46 (His45 in PDB 2gb0 chain B, CATH 3.50.50.60): electrostatic stabiliser

Mechanism proposal 1 (rating 2 of 3): The hydride transfer mechanism in which a general base abstracts a proton from the amine group in sarcosine with concomitant transfer of the hydride to the flavin cofactor.
Step 1. A general base (probably the catalytic water via the proton relay chain to bulk solvent) deprotonates the amine group of sarcosine, with concomitant transfer of the hydride to the flavin covator.
Step 2. The FAD undergoes double bond rearrangement which causes a single electron to be transferred to a dioxygen molecule.
Step 3. The dioxygen molecule undergoes a homolytic reaction in which it colligates to FAD, with concomitant deprotonation of His269.
Step 4. The peroxo group deprotonates FAD, which initiates the elimination of hydrogen peroxide.
Step 5. The product of the enzyme undergoes spontaneous hydrolysis outside of the active site to produce formaldehyde and glycine.
Step 6. The product of the enzyme undergoes spontaneous hydrolysis outside of the active site to produce formaldehyde and glycine.
Chemical components: intermediate collapse, intermediate terminated, inferred reaction step, electron transfer, radical formation, cofactor used, intermediate formation, reaction occurs outside the enzyme, proton transfer, bimolecular homolytic addition, intramolecular elimination, bimolecular nucleophilic addition, enzyme-substrate complex formation, native state of cofactor regenerated, overall product formed, hydride transfer, proton relay, enzyme-substrate complex cleavage, aromatic intramolecular elimination, overall reactant used, native state of enzyme regenerated
References: Role of the Covalent Flavin Linkage in Monomeric Sarcosine Oxidase† (PMID:16878980); Monomeric sarcosine oxidase: structure of a covalently flavinylated amine oxidizing enzyme. (PMID:10368302); Arginine 49 Is a Bifunctional Residue Important in Catalysis and Biosynthesis of Monomeric Sarcosine Oxidase: A Context-Sensitive Model for the Electrostatic Impact of Arginine to Lysine Mutations†,‡ (PMID:18251505); Identification of the Oxygen Activation Site in Monomeric Sarcosine Oxidase: Role of Lys265 in Catalysis† (PMID:18693755); Structural Characterization of Mutations at the Oxygen Activation Site in Monomeric Sarcosine Oxidase, (PMID:20353187); Ionization of Zwitterionic Amine Substrates Bound to Monomeric Sarcosine Oxidase† (PMID:16363800); Biosynthesis of Covalently Bound Flavin: Isolation and in Vitro Flavinylation of the Monomeric Sarcosine Oxidase Apoprotein† (PMID:15850379); On the Quest of Dioxygen by Monomeric Sarcosine Oxidase. A Molecular Dynamics Investigation (PMID:26265568); Kinetics of O2Entry and Exit in Monomeric Sarcosine Oxidase via Markovian Milestoning Molecular Dynamics (PMID:27168219); Oxygen Pathways and Allostery in Monomeric Sarcosine Oxidase via Single-Sweep Free-Energy Reconstruction (PMID:25061440); doi:10.1021/bi020285n; doi:10.1021/bi020286f; Tautomeric Rearrangement of a Dihydroflavin Bound to Monomeric Sarcosine Oxidase orN-Methyltryptophan Oxidase† (PMID:12549903); Spectral and Kinetic Characterization of the Michaelis Charge Transfer Complex in Monomeric Sarcosine Oxidase† (PMID:16681370); Covalent Flavinylation of Monomeric Sarcosine Oxidase: Identification of a Residue Essential for Holoenzyme Biosynthesis† (PMID:18179257)

Mechanism proposal 2 (rating 2 of 3): The polar mechanism involves the formation of a covalent flavin-substrate intermediate in a reversible reaction involving nucleophilic addition of the substrate amino group at flavin C(4a).
Step 1. The secondary amine of sarcosine initiates a nucleophilic attack on the C4a of FAD in an addition reaction. N5 deprotonates water, which deprotonates Thr48 that regains its proton from bulk solvent through a chain of water molecules.
Step 2. His269 deprotonates the terminal methyl group of the FAD-bound sarcosine, eliminating reduced FAD.
Step 3. The FAD undergoes double bond rearrangement which causes a single electron to be transferred to a dioxygen molecule.
Step 4. The dioxygen molecule undergoes a homolytic reaction in which it colligates to FAD, with concomitant deprotonation of His269.
Step 5. The peroxo group deprotonates FAD, which initiates the elimination of hydrogen peroxide.
Step 6. The product of the enzyme undergoes spontaneous hydrolysis outside of the active site to produce formaldehyde and glycine.
Step 7. The product of the enzyme undergoes spontaneous hydrolysis outside of the active site to produce formaldehyde and glycine.
Chemical components: intermediate collapse, intermediate terminated, inferred reaction step, aromatic bimolecular nucleophilic addition, electron transfer, radical formation, cofactor used, bimolecular elimination, intermediate formation, reaction occurs outside the enzyme, proton transfer, bimolecular homolytic addition, intramolecular elimination, bimolecular nucleophilic addition, enzyme-substrate complex formation, native state of cofactor regenerated, overall product formed, proton relay, enzyme-substrate complex cleavage, aromatic intramolecular elimination, overall reactant used, native state of enzyme regenerated
References: Role of the Covalent Flavin Linkage in Monomeric Sarcosine Oxidase† (PMID:16878980); Monomeric sarcosine oxidase: structure of a covalently flavinylated amine oxidizing enzyme. (PMID:10368302); Arginine 49 Is a Bifunctional Residue Important in Catalysis and Biosynthesis of Monomeric Sarcosine Oxidase: A Context-Sensitive Model for the Electrostatic Impact of Arginine to Lysine Mutations†,‡ (PMID:18251505); Identification of the Oxygen Activation Site in Monomeric Sarcosine Oxidase: Role of Lys265 in Catalysis† (PMID:18693755); Structural Characterization of Mutations at the Oxygen Activation Site in Monomeric Sarcosine Oxidase, (PMID:20353187); Ionization of Zwitterionic Amine Substrates Bound to Monomeric Sarcosine Oxidase† (PMID:16363800); Biosynthesis of Covalently Bound Flavin: Isolation and in Vitro Flavinylation of the Monomeric Sarcosine Oxidase Apoprotein† (PMID:15850379); On the Quest of Dioxygen by Monomeric Sarcosine Oxidase. A Molecular Dynamics Investigation (PMID:26265568); Kinetics of O2Entry and Exit in Monomeric Sarcosine Oxidase via Markovian Milestoning Molecular Dynamics (PMID:27168219); Oxygen Pathways and Allostery in Monomeric Sarcosine Oxidase via Single-Sweep Free-Energy Reconstruction (PMID:25061440); doi:10.1021/bi020285n; doi:10.1021/bi020286f; Covalent Flavinylation of Monomeric Sarcosine Oxidase: Identification of a Residue Essential for Holoenzyme Biosynthesis† (PMID:18179257); Tautomeric Rearrangement of a Dihydroflavin Bound to Monomeric Sarcosine Oxidase orN-Methyltryptophan Oxidase† (PMID:12549903); Spectral and Kinetic Characterization of the Michaelis Charge Transfer Complex in Monomeric Sarcosine Oxidase† (PMID:16681370)

Mechanism proposal 3 (rating 2 of 3): The single electron transfer mechanism in which two single electrons are transferred from the sarcosine to the flavin cofactor.
Step 1. A single electron is transferred from the sarcosine to the flavin cofactor.
Step 2. His269 deprotonates the methyl group, initiating a second single electron transfer to the flavin cofactor and abstraction of a proton from bulk solvent via the proton relay.
Step 3. The FAD undergoes double bond rearrangement which causes a single electron to be transferred to a dioxygen molecule.
Step 4. The dioxygen molecule undergoes a homolytic reaction in which it colligates to FAD, with concomitant deprotonation of His269.
Step 5. The peroxo group deprotonates FAD, which initiates the elimination of hydrogen peroxide.
Step 6. The product of the enzyme undergoes spontaneous hydrolysis outside of the active site to produce formaldehyde and glycine.
Step 7. The product of the enzyme undergoes spontaneous hydrolysis outside of the active site to produce formaldehyde and glycine.
Chemical components: intermediate collapse, intermediate terminated, inferred reaction step, electron transfer, radical formation, cofactor used, intermediate formation, reaction occurs outside the enzyme, proton transfer, intramolecular elimination, bimolecular homolytic addition, bimolecular nucleophilic addition, enzyme-substrate complex formation, native state of cofactor regenerated, overall product formed, enzyme-substrate complex cleavage, aromatic intramolecular elimination, overall reactant used, native state of enzyme regenerated
References: On the Quest of Dioxygen by Monomeric Sarcosine Oxidase. A Molecular Dynamics Investigation (PMID:26265568); Kinetics of O2Entry and Exit in Monomeric Sarcosine Oxidase via Markovian Milestoning Molecular Dynamics (PMID:27168219); Monomeric sarcosine oxidase: structure of a covalently flavinylated amine oxidizing enzyme. (PMID:10368302); Role of the Covalent Flavin Linkage in Monomeric Sarcosine Oxidase† (PMID:16878980); Arginine 49 Is a Bifunctional Residue Important in Catalysis and Biosynthesis of Monomeric Sarcosine Oxidase: A Context-Sensitive Model for the Electrostatic Impact of Arginine to Lysine Mutations†,‡ (PMID:18251505); Identification of the Oxygen Activation Site in Monomeric Sarcosine Oxidase: Role of Lys265 in Catalysis† (PMID:18693755); Structural Characterization of Mutations at the Oxygen Activation Site in Monomeric Sarcosine Oxidase, (PMID:20353187); Ionization of Zwitterionic Amine Substrates Bound to Monomeric Sarcosine Oxidase† (PMID:16363800); Biosynthesis of Covalently Bound Flavin: Isolation and in Vitro Flavinylation of the Monomeric Sarcosine Oxidase Apoprotein† (PMID:15850379); Oxygen Pathways and Allostery in Monomeric Sarcosine Oxidase via Single-Sweep Free-Energy Reconstruction (PMID:25061440); Covalent Flavinylation of Monomeric Sarcosine Oxidase: Identification of a Residue Essential for Holoenzyme Biosynthesis† (PMID:18179257); doi:10.1021/bi020285n; doi:10.1021/bi020286f; Tautomeric Rearrangement of a Dihydroflavin Bound to Monomeric Sarcosine Oxidase orN-Methyltryptophan Oxidase† (PMID:12549903); Spectral and Kinetic Characterization of the Michaelis Charge Transfer Complex in Monomeric Sarcosine Oxidase† (PMID:16681370)
